MNXR192924: reaction in the MetaNetX namespace

Reaction: 4alpha-hydroxymethyl-14alpha-methyl-cholesta-8-enol + a reduced flavin + O2 = 4alpha-formyl-14alpha-methyl-cholesta-8-enol + an oxidized flavin + 2 H2O
Not balanced or not checked.
Compounds:
- 4alpha-hydroxymethyl-14alpha-methyl-cholesta-8-enol (MNXM1132203; metacycM:CPD-22767), C29H50O2, charge 0, SMILES CC(C)CCC[C@@H](C)[C@H]1CC[C@@]2(C)C3=C(CC[C@]12C)[C@@]1(C)CC[C@H](O)[C@@H](CO)[C@@H]1CC3
- a reduced flavin (MNXM728238; chebi:62787), C12H11N4O2*, charge 0, SMILES [*]N1C2=CC(C)=C(C)C=C2NC2=C1NC(=O)NC2=O
- O2 (MNXM735438; chebi:15379), O2, charge 0, SMILES O=O
- 4alpha-formyl-14alpha-methyl-cholesta-8-enol (MNXM1132204; metacycM:CPD-22768), C29H48O2, charge 0, SMILES CC(C)CCC[C@@H](C)[C@H]1CC[C@@]2(C)C3=C(CC[C@]12C)[C@@]1(C)CC[C@H](O)[C@@H](C=O)[C@@H]1CC3
- an oxidized flavin (MNXM729100; chebi:60531), C12H8N4O2*, charge -1, SMILES [*]N1C2=CC(C)=C(C)C=C2N=C2C(=O)[N-]C(=O)N=C21
- H2O (WATER; mnx:WATER), H2O, charge 0, SMILES [H]O[H]

The same reaction in each source database:
- MetaCyc RXN-21169: 4alpha-hydroxymethyl-14alpha-methyl-cholesta-8-enol + dioxygen + a reduced [NADPH-hemoprotein reductase] => 4alpha-formyl-14alpha-methyl-cholesta-8-enol + 2 H2O + an oxidized [NADPH-hemoprotein reductase]
